Quetiapine H1-Antihistamine Action
Source: PathBank, through Pathway Commons. Organism: Homo sapiens.
Pathway Commons derived these pairs by rule from the database's reactions. Any PMIDs belong to those reactions, and may not test the pair.

Network:
histamine affects HRH1 [PMID 2419744, 11238657, 12147327, 16354729, 18360087, 23333628].
1-phosphatidyl-1D-myo-inositol 4,5-bisphosphate is consumed under control of PLCB1 [PMID 11672421, 11752597, 15219998, 15343367, 17376402].
1-phosphatidyl-1D-myo-inositol 4,5-bisphosphate is used to produce 1D-myo-inositol 1,4,5-trisphosphate [PMID 7486687, 10579907, 11399424, 11672421, 11752597, 13678960 and 5 more]; 1,2-diacyl-sn-glycerol.
PLCB1 controls production of 1D-myo-inositol 1,4,5-trisphosphate [PMID 1319997, 1328213, 1708307, 2558572, 3144974, 7683662 and 35 more]; 1,2-diacyl-sn-glycerol [PMID 1333955, 1374290, 1376928, 1599430, 1644792, 1705565 and 20 more].
ITPR1 controls transport of the chemical calcium(2+) [PMID 1693919, 11413485, 12471263, 15545263, 16920709, 17429043 and 5 more].
Found in complexes with one another: GNAQ, GNB1, GNG2, HRH1 [PMID 7972043, 9238069, 10518015, 15004227, 15782186, 16099817 and 3 more].
GNAQ interacts with PLCB1 [PMID 11753430, 12193606, 16754659].
NFKB1 interacts with PRKCB.

Genes (8): GNAQ, GNB1, GNG2, HRH1, ITPR1, NFKB1, PLCB1, PRKCB
Small molecules (5): 1,2-diacyl-sn-glycerol; 1-phosphatidyl-1D-myo-inositol 4,5-bisphosphate; 1D-myo-inositol 1,4,5-trisphosphate; calcium(2+); histamine